YSP2 (SGD:S000002734)
GO-CAM causal activity model. Organism: Saccharomyces cerevisiae S288C.

Annotated activities:
- YSP2 acts in intracellular sterol transport [mutant phenotype: PMID 26001273]
- YSP2 has sterol binding [direct assay: PMID 26001273]
- YSP2 has sterol transfer activity [direct assay: PMID 29339490]
Other statements:
- YSP2 (located in cell periphery) [high throughput direct assay: PMID 26928762]
- YSP2 (located in cortical endoplasmic reticulum) [direct assay: PMID 26001273]
- YSP2 (located in cytoplasm) [high throughput direct assay: PMID 24390141]
- YSP2 (located in mitochondrion) [direct assay: PMID 16962064]